Organism: Homo sapiens

Regulation collected from pathway and interaction resources:
1. CEBPG (CCAAT/enhancer-binding protein gamma) induces transcription of [this gene product] [ExTRI, NTNU.Curated; PMID 16436053, 22542937]
2. PAX9 (Paired box protein Pax-9) induces transcription of [this gene product] [ExTRI, NTNU.Curated; PMID 21420399, 24173808]
3. ATF2 (Cyclic AMP-dependent transcription factor ATF-2) induces transcription of [this gene product] [ExTRI, NTNU.Curated; PMID 22542937]
4. FOXP3 (Forkhead box protein P3) regulates transcription of [this gene product] [HTRIdb; PMID 20554955]
5. RUNX2 (Runt-related transcription factor 2) induces transcription of [this gene product] [ExTRI, NTNU.Curated; PMID 22542937]
6. SMAD3 (SMAD family member 3) induces transcription of [this gene product] [ExTRI, NTNU.Curated; PMID 22542937]

Intercellular roles and location: intracellular

Target: OSR2
Identifier: Q8N2R0
Protein name: Protein odd-skipped-related 2